RasC/TORC2 regulation by chemokine signaling
Chemoattractant stimulation of TORC2 is regulated by receptor/G protein–targeted inhibitory mechanisms that function upstream and independently of an essential GEF/Ras activation pathway in Dictyostelium. Xin-Hua Liao, et al. Mol Biol Cell. 2013 Jul 1;24(13):2146-2155. PMC3694798, F9

RasC/TORC2 regulation by chemokine signaling. (A) cAMP binds receptor CAR1 and induces dissociation of its coupled heterotrimeric G protein complex Gα2/βγ. Folate binds its receptor and dissociates its coupled heterotrimeric G protein complex Gα4/βγ. Both cAMP and folate use the same GefA-RasC axis to mediate AKT and PKBR1 phosphorylation by TORC2. Because cAMP and folate do not exhibit cross-inhibition, we suggest that adaptation must occur upstream and independently of GefA/RasC, potentially via the cAMP and folate receptors and their respective G protein complexes. (B) Receptor stimulation leads to G protein activation and dissociation. Many downstream pathways in Dictyostelium require signaling via Gβγ, although involvement of Gα-GTP is not excluded. RasC-GTP is required to activate TORC2. Subsequently, TORC2 activity may be suppressed through 1) adaptive responses that are specific to individual receptor/G protein complexes or 2) inhibitory down-regulation of RasC-GTP levels. Adaptation: 1a) Negative feedback regulation after G protein activation; 1b) delayed feedforward activation of an inhibitory signal that can sequester or inactivate specific G protein subunits. RasC down-regulation: 2a) Negative feedback regulation of the GefA activator (); 2b) slow, feedforward activation of an inhibitory rasGAP (; ). 3) Because folate and cAMP are not cross-adaptive (), we propose that any inhibitory effects that are mediated via GefA (2a) or rasGAP (2b) must be transient, allowing reversal of GefA/rasGAP (or PPase) activity to an initial basal state ( and Supplemental Figure S7). The adaptive receptor/G protein circuits (1) are thus the primary pathways that maintain ligand-specific desensitization of the RasC/TORC2 pathway but coordinate with downstream signaling (2, 3).
